Organism: Caulobacter vibrioides (strain ATCC 19089 / CIP 103742 / CB 15) (Caulobacter crescentus)

Sub-pathway: menaquinol from 1,4-dihydroxy-2-naphthoate
Step 2 of 2: Ubiquinone/menaquinone biosynthesis C-methyltransferase UbiE, gene ubiE (CC_3708), UniProt Q9A258, EC 2.1.1.163, 2.1.1.201
  a 2-demethylmenaquinol + S-adenosyl-L-methionine = a menaquinol + S-adenosyl-L-homocysteine + H(+) [RHEA:42640]
  a 2-methoxy-6-(all-trans-polyprenyl)benzene-1,4-diol + S-adenosyl-L-methionine = a 5-methoxy-2-methyl-3-(all-trans-polyprenyl)benzene-1,4-diol + S-adenosyl-L-homocysteine + H(+) [RHEA:28286]
  Evidence for the pathway: by sequence model

Pathway: menaquinone biosynthesis (quinol/quinone metabolism) in Caulobacter vibrioides (strain ATCC 19089 / CIP 103742 / CB 15) (Caulobacter crescentus).
